Regulon: Crp regulon
Species: Cyanothece sp. ATCC 51142
Database: RegPrecise 3
Effector: Cyclic 3',5'-AMP
Regulator family: CRP
Regulator locus tag: cce_1423
Regulog: Crp - Cyanobacteria
Regulator type: Transcription factor
Regulation mode: repressor (activator)
Size: 23 genes in 16 operons
Method: comparative genomics reconstruction; positions are relative to the first gene's start codon

Regulated operons:
- coxB-coxA-coxC. Site: TGTGATAAAAAAGCCA at -78 (score 3.7). Genes: coxB (cce_1977): Cytochrome c oxidase subunit 2 (EC 1.9.3.1); coxA (cce_1976): Cytochrome c oxidase subunit 1 (EC 1.9.3.1); coxC (cce_1975): Cytochrome c oxidase subunit 3 (EC 1.9.3.1).
- nifW-hesA-hesB. Sites: ACTGATAATAATCCCA at -221 (score 4.2); CGTGAGTTAGATCAAC at -53 (score 4.1). Genes: nifW (cce_0568): Nitrogenase-stabilizing/protective protein; hesA (cce_0569): Nitrogen fixation related protein; hesB (cce_0570): Nitrogen fixation related protein.
- sufR. Site: TGTTGTCAAAGTCACA at -95 (score 3.9). Genes: sufR (cce_0683): Iron-sulfur cluster biogenesis regulator, DeoR family.
- SYNPCC7002_A0687. Site: TTTGACTTAAATAACC at -137 (score 3.8). Genes: SYNPCC7002_A0687 (cce_3288): Conserved hypothetical protein.
- serS. Site: GTTGATAAAGTTCATA at -170 (score 4). Genes: serS (cce_0927): Seryl-tRNA synthetase (EC 6.1.1.11).
- cce_0244. Site: GGTGATTTAAGTCATC at -138 (score 4.6). Genes: cce_0244: Conserved hypothetical protein.
- nifB-cce_0555-cce_0556-nifS. Site: GGTGGTATAAATGACA at -123 (score 4). Genes: nifB (cce_0554): FeMo nitrogenase cofactor biosynthesis protein; cce_0555: Conserved hypothetical protein, putatuve subunit of nitrogenase; cce_0556: 4Fe-4S ferredoxin subunit of nitrogenase; nifS (cce_0557): Cysteine desulfurase (EC 2.8.1.7).
- nifK2. Site: ACTGATAATAATCCCA at 12 (score 4.2). Genes: nifK2 (cce_0567): Nitrogen fixation protein.
- sll1708. Site: GGTGAATTTAAGCATG at -1 (score 3.8). Genes: sll1708 (cce_2365): Two component transcriptional regulator, LuxR family.
- SYNPCC7002_A1600. Site: TCTGACTGAAATCACA at -48 (score 4.4). Genes: SYNPCC7002_A1600 (cce_3647): Conserved hypothetical protein.
- murF. Site: TGTGATCTTGATCACA at -83 (score 5.1). Genes: murF (cce_4424): UDP-N-acetylmuramoyl-tripeptide--D-alanyl-D-alanine ligase (EC 6.3.2.10).
- ackA. Site: CATGATTTTATTCAGA at -23 (score 3.6). Genes: ackA (cce_0800): Acetate kinase (EC 2.7.2.1).
- slr1503. Site: TGTGAGTTTTGTCACG at -72 (score 4.1). Genes: slr1503 (cce_2512): Predicted aldo/keto reductase.
- ppa. Sites: TGTGATTATTATCAAA at -265 (score 4.5); TGTGATTATTATCAAC at -104 (score 4.4). Genes: ppa (cce_4329): inorganic pyrophosphatase.
- apcC. Site: AATGTTTAAAGTCACC at 5 (score 4.1). Genes: apcC (cce_2911): Phycobilisome linker polypeptide, allophycocyanin-associated.
- rlpA. Site: TGTTAACTAGATCACA at -215 (score 4). Genes: rlpA (cce_3687): Predicted lipoprotein A.
